Prkaa2 (protein kinase, AMP-activated, alpha 2 catalytic subunit)
Mus musculus, PhosphoSitePlus regulatory sites

Protein type: Autophagy; EC 2.7.11.1; EC 2.7.11.27; EC 2.7.11.31; KINASE; Kinase, protein; Protein kinase, CAMK; Protein kinase, Ser/Thr (non-receptor)
UniProt: Q8BRK8

Modified sites with a known effect (3):
- T172 phosphorylation: SDGEFLRtSCGSPNY | domain Pkinase | function: protein degradation; intracellular localization; phosphorylation; enzymatic activity, induced | process: cell differentiation, inhibited; carcinogenesis, induced; carcinogenesis, inhibited; cell motility, induced; cell growth, inhibited; cell motility, inhibited; transcription, induced; signaling pathway regulation; transcription, altered; autophagy, induced; apoptosis, inhibited; autophagy, inhibited; cytoskeletal reorganization; transcription, inhibited | note: induces mitophagy;  AMPK/TBC1D1 signaling; Insulin signaling | PMID 15866171; 17420279; 19138937; 26091038; 28179583; 31930700; 31970902; 32051584; 32154661; 33237143; 33516941; 33613155; 33779513; 33819291; 33869980; 33930463; 34006524; 34040167; 34493662; 34497121; 34588305; 34687898; 35061665; 35115380; 36715635; 37184335; 38102662; 38701557
- S484 phosphorylation: VEQRSGSsTPQRSCS | domain AdenylateSensor | function: phosphorylation | note: inhibits phosphorylation at T172 | PMID 38397103
- S491 phosphorylation: STPQRSCsAAGLHRA | domain AdenylateSensor | function: intracellular localization; enzymatic activity, inhibited | process: apoptosis, inhibited; signaling pathway regulation; translation, inhibited | note: induces autophagosome-lyosome fusion; AMPK signaling;  induces nuclear localization of FOXO1;  inhibits crizotinib induced cardiac complications and mitochondrial injury | PMID 26797128; 37733896
